Candidate Homo sapiens genes, from OCR of the figure and alias matching: FYN, SRC, GRB2, GAB1, GAB2, CRK

Caption: Integrin signalling at focal adhesions. After binding to the extracellular matrix (ECM), the cytoplasmic tail of integrin beta 1 recruits focal adhesion kinase (FAK), which is activated by auto-phosphorylation at the tyrosine 397, and thereby allow the binding and activation of Src by phosphorylation of tyrosine 418. The activated FAK/Src complex phosphorylates other kinases (i.e. p130Cas and PI3K), which in turn elicit a cascade of events that lead to cell proliferation, survival and migration. Alternatively, alpha subunits of certain integrins are able to recruit Fyn (a Src family member) via caveolin-1. This allows the activation of Shc, which combines with adaptor proteins Grb2 and SOS in order to activate the extracellular signal-regulated kinase (ERK)/MAP kinase pathway. As represented, the integrin pathway has reciprocal action with other signalling cascades triggered by several growth factor receptors.
Paper: Glycosidated phospholipids: uncoupling of signalling pathways at the plasma membrane. Kerstin Danker, et al. Br J Pharmacol. 2010 May;160(1):36-47. PMC2860204, F4
Pathway figure: Integrin signalling at focal adhesions
